Reaction: diphosphate (MNXM11) + an L-norvalyl-[tRNALeu] (MNXM1563026) + AMP (MNXM728294) = ATP (MNXM3) + L-2-aminopentanoate (MNXM4024) + a tRNALeu (MNXM90880)
Not balanced or not checked.
Compounds:
- diphosphate (MNXM11; chebi:33019), HO7P2, charge -3, SMILES [H]OP(=O)([O-])OP(=O)([O-])[O-]
- an L-norvalyl-[tRNALeu] (MNXM1563026; metacycM:Norvalyl-tRNALeu), C33H44N12O22P3*, charge -2, SMILES [*]OP(=O)([O-])OC[C@H]1O[C@@H](N2C=CC(N)=NC2=O)[C@H](O)[C@@H]1OP(=O)([O-])OC[C@H]1O[C@@H](N2C=CC(N)=NC2=O)[C@H](O)[C@@H]1OP(=O)([O-])OC[C@H]1O[C@@H](N2C=NC3=C(N)N=CN=C32)[C@H](OC(=O)[C@@H]([NH3+])CCC)[C@@H]1O
- AMP (MNXM728294; chebi:456215), C10H12N5O7P, charge -2, SMILES NC1=NC=NC2=C1N=CN2[C@@H]1O[C@H](COP(=O)([O-])[O-])[C@@H](O)[C@H]1O
- ATP (MNXM3; chebi:30616), C10H12N5O13P3, charge -4, SMILES NC1=NC=NC2=C1N=CN2[C@@H]1O[C@H](COP(=O)([O-])OP(=O)([O-])OP(=O)([O-])[O-])[C@@H](O)[C@H]1O
- L-2-aminopentanoate (MNXM4024; chebi:58441), C5H11NO2, charge 0, SMILES CCC[C@H]([NH3+])C(=O)[O-]
- a tRNALeu (MNXM90880; metacycM:LEU-tRNAs), C28H34N11O21P3*, charge -3, SMILES [*]OP(=O)([O-])OC[C@H]1O[C@@H](N2C=CC(N)=NC2=O)[C@H](O)[C@@H]1OP(=O)([O-])OC[C@H]1O[C@@H](N2C=CC(N)=NC2=O)[C@H](O)[C@@H]1OP(=O)([O-])OC[C@H]1O[C@@H](N2C=NC3=C(N)N=CN=C32)[C@H](O)[C@@H]1O

The same reaction in each source database:
- MetaCyc: a tRNALeu + L-norvaline + ATP => an L-norvalyl-[tRNALeu] + diphosphate + AMP

Names: leucine--tRNA ligase
EC numbers: 6.1.1.4 (leucine--tRNA ligase)
Source identifiers: MetaCyc RXN-23951
MetaNetX MNXR200419
